RSL1D1: innate immunity interactions
Curated in InnateDB. Organism: Homo sapiens.

- EED physically associates with RSL1D1 (physical association). anti bait coimmunoprecipitation, epithelial cell, prostate gland, PMID 24457600
- RNF2 (RING1B) physically associates with RSL1D1 (physical association). anti bait coimmunoprecipitation, epithelial cell, prostate gland, PMID 24457600